A human disease entry

[Genes]
- (TSC1) TSC1 (TSC complex subunit 1)
- (TSC2) TSC2 (TSC complex subunit 2)

[Pathways]
- AMPK signaling pathway (hsa04152)
- mTOR signaling pathway (hsa04150)
- Phospholipase D signaling pathway (hsa04072)

[Networks]
- mTOR signaling (nt06522)

[Drugs]
- Everolimus

The disease described above: Renal angiomyolipoma
KEGG disease H01691
Category: Neoplasm

Renal angiomyolipoma (AML) is one of the most common solid benign renal tumours, composed of fat, smooth muscle, and blood vessels. About 80% of AMLs are sporadic and not associated with any genetic syndrome. Remaining cases are associated with tuberous sclerosis complex (TSC) and sporadic lymphangioleiomyomatosis (LAM). The pathogenesis of TSC is thought to result from mutations in either the TSC1 or TSC2 genes that encode the proteins hamartin and tuberin, respectively. These proteins interact with each other to form heterodimers, whose most important role is inhibition of the mTOR pathway. Loss of inhibition of mTORC1 leads to increased activation of this pathway and the formation of the lesions characteristic of TSC. Sporadic renal AML usually have mutations in TSC2, but not TSC1.

[Classification]
- Human diseases in ICD-11 classification > 02 Neoplasms > Benign neoplasms, except of lymphoid, haematopoietic, central nervous system or related tissues > Benign neoplasms except of mesenchymal origin > 2F35  Benign neoplasm of urinary organs
- Pathway-based classification of diseases > Signal transduction > nt06522  mTOR signaling

[Comment]
- See also H00915 Tuberous sclerosis complex (TSC)

[Cross-references]
- ICD-11: 2F35
- MeSH: D018207

[References]
- Flum AS et al. Update on the Diagnosis and Management of Renal Angiomyolipoma. J Urol 195:834-46 (2016) PMID:26612197 [gene, drug]
- Qin W et al. Angiomyolipoma have common mutations in TSC2 but no other common genetic events. PLoS One 6:e24919 (2011) PMID:21949787 [TSC2]
- Jiangyi W et al. Germline mutation of TSC1 or TSC2 gene in Chinese patients with bilateral renal angiomyolipomas and mutation spectrum of Chinese TSC patients. Aging (Albany NY) 12:756-766 (2020) PMID:31927531 [TSC1 TSC2]
